Relations of Homo sapiens NDUFS3 in Comparative Toxicogenomics Database, through Pathway Commons
Gene-to-gene relations here were derived automatically, often by joining two papers through a shared chemical. They need not mean that one gene acts on the other.

NDUFS3 has its expression controlled by IFNB1 [PMID 16826196]; PARK7 [PMID 29649621]; PRKN [PMID 26070385].
NDUFS3 has its state changed by ADIPOQ [PMID 19081562, 27156127]; AKR1C3 [PMID 19010312, 20036328, 27156127]; BMP15 [PMID 22366471, 27156127]; BMP2 [PMID 23313114, 27156127]; CGA [PMID 19501113, 20378682, 22451503, 27156127]; CGB3 [PMID 8263139, 18191855, 19368227, 20130263, 22429990, 22461451 and 2 more]; CGB5 [PMID 8263139, 18191855, 19368227, 20130263, 22429990, 22461451 and 2 more]; CGB8 [PMID 8263139, 18191855, 19368227, 20130263, 22429990, 22461451 and 2 more]; COMT [PMID 15288375, 27156127]; CYP19A1 [PMID 9435150, 16024248, 16030167, 16054388, 16569475, 21259292 and 4 more]; CYP1A1 [PMID 27156127, 31374317]; CYP2C19 [PMID 9714305, 27156127]; ESR1 [PMID 16061840, 27156127]; ESRRA [PMID 20351196, 27156127]; FGF8 [PMID 27156127]; FGF9 [PMID 22798350, 27156127]; FSHB [PMID 8263139, 17028438, 18535249, 19081562, 19501113, 22067323 and 12 more]; GDF9 [PMID 22366471, 27156127]; HSD17B1 [PMID 16054388, 18855374, 27156127]; HSD17B12 [PMID 16166196, 17280614, 17641292, 27156127]; HSD17B2 [PMID 16054388, 27156127]; HSD17B4 [PMID 16054388, 27156127]; HSD17B7 [PMID 16054388, 27156127]; IGF1 [PMID 17656051, 19081562, 21239528, 21315524, 22798350, 23152920 and 2 more]; IGF2 [PMID 24055520, 27156127].
NDUFS3 has its state changed by LHB [PMID 8263139, 19394185, 23433069, 27156127]; NAMPT [PMID 23315983, 27156127]; PRL [PMID 2943108, 12650681, 27156127]; SULT1E1 [PMID 27156127]; TGFB1 [PMID 18635743, 27156127]; TNF [PMID 16030167, 27156127].
NDUFS3 is affected by 17beta-estradiol [PMID 27156127]; 2,3,7,8-tetrachlorodibenzodioxine [PMID 21215274, 23152189]; 3-methyladenine [PMID 26070385]; 4,4'-sulfonyldiphenol [PMID 34186270]; Arsenic [PMID 21514422, 25110733]; Bisphenol B [PMID 34186270]; CGP 52608 [PMID 28238834]; CH-223191 [PMID 23152189]; N-methyl-4-phenylpyridinium [PMID 24675778, 24806433]; Resveratrol [PMID 23557933, 24365713]; Selenium [PMID 19244175]; Vitamin E [PMID 19244175]; aflatoxin B1 [PMID 27153756]; all-trans-retinoic acid [PMID 16826196]; alpha-naphthoflavone [PMID 23152189]; atrazine [PMID 22378314]; bisphenol A [PMID 25047013, 25181051, 33221593, 33243503, 34186270, 37567409]; chloropicrin [PMID 26352163]; chlorpyrifos [PMID 26070385]; chromium(6+) [PMID 22886373]; cisplatin [PMID 27392435]; copper(II) sulfate [PMID 19549813]; cyclosporin A [PMID 20106945, 27989131]; disodium selenite [PMID 18175754]; isotretinoin [PMID 20436886].
NDUFS3 is affected by ivermectin [PMID 32959892]; lipopolysaccharide [PMID 31059760]; niclosamide [PMID 22576131]; paracetamol [PMID 29067470, 31059760]; quercetin [PMID 15748282]; rotenone; sodium arsenite [PMID 33939924, 34032870]; valproic acid [PMID 25979313, 29154799].
NDUFS3 is in a complex with CAPRIN1; ESR1; RORA.